Organism: Arabidopsis thaliana
EC: 2.3.1.30

## Reactions catalysed
L-Serine + Acetyl-CoA => Coenzyme A + O-Acetylserine

## Function
May be involved in detoxification process by mediating the production of glutathione.

Enzyme or complex: Serine acetyltransferase (Serine acetyltransferase 1, chloroplastic, SAT1, UniProt Q42588)